mannojirimycin biosynthesis

Organisms with evidence: Bacillus velezensis FZB42, Paenibacillus polymyxa SC2
Source: MetaCyc
The source copy stores no step order; order and directions below are inferred from shared metabolites.

Identifier: PWY-7531
Pathway class: Toxin Biosynthesis
Expected taxonomic range: Actinomycetia; Bacilli
Key reactions: 2-amino-2-deoxy-D-mannitol dehydrogenase; 2-amino-2-deoxy-mannitol-6-phosphatase

Reaction steps:
1. keto-D-fructose 6-phosphate + L-glutamate => 2-amino-2-deoxy-mannitol-6-phosphate + 2-oxoglutarate (EC 2.6.1.-; RXN-15662)
   enzyme: D-fructose-6-phosphate-L-glutamate transaminase [Bacillus velezensis FZB42], encoded by gabT1 (A7Z0T2); cofactors: pyridoxal 5'-phosphate
2. 2-amino-2-deoxy-mannitol-6-phosphate + H2O => 2-amino-2-deoxy-D-mannitol + phosphate (EC 3.1.3.-; RXN-15663)
   enzyme: 2-amino-2-deoxy-mannitol-6-phosphatase [Bacillus velezensis FZB42], encoded by yktc1 (A7Z0T3)
3. 2-amino-2-deoxy-D-mannitol + NAD+ => (2R,3R,4S,5S)1,3,4,5-tetrahydroxy-6-oxohexan-2-aminium + NADH + H+ (EC 1.1.1.-; RXN-15664)
   enzyme: 2-amino-2-deoxy-D-mannitol dehydrogenase [Paenibacillus polymyxa SC2], encoded by gutB1 (E3EJK4)
   enzyme: 2-amino-2-deoxy-D-mannitol dehydrogenase [Bacillus velezensis FZB42], encoded by gutB1 (A7Z0T4)
4. (2R,3R,4S,5S)1,3,4,5-tetrahydroxy-6-oxohexan-2-aminium => mannojirimycin (RXN-15665; spontaneous)

Genes (3): gabT1, yktc1, gutB1
